Pathway figure: Revisiting therapeutic strategies for ovarian cancer by focusing on redox homeostasis
Paper: Revisiting therapeutic strategies for ovarian cancer by focusing on redox homeostasis. Hiroshi Kobayashi, et al. Oncol Lett. 2022 Mar;23(3):80. PMC8771630, F2
Candidate Homo sapiens genes, from OCR of the figure and alias matching: SLC7A11, CDKN1A, TCEAL1, NSG1, H3P16, CRK, MAPK14, MAPK1, AIMP2, GRAP2, AHSA1, POLDIP2, MAPK11, MAPK12, MAPK13, GABPA, NFE2L2, DECR1

Caption: Antioxidant defense mechanisms against oxidative stress in ovarian cancer. (A) Role of Nrf2 and CD44v9 in antioxidant defense systems for ovarian cancer. (B) Pharmacological inhibition of Nrf2 and CD44v9. Ovarian cancer cells upregulate cellular antioxidant capacity to maintain ROS levels below a toxic threshold. The CD44v9/xCT and Nrf2 pathways are important antioxidant systems. Sulfasalazine is an inhibitor of the CD44v9/xCT pathway. Natural products, synthetic compounds or small interfering RNA that suppresses Nrf2 function have been used in preclinical studies to prevent cancer progression. However, concurrent inhibition of both pathways can induce ROS-dependent lethality in cancer cells. In addition, the CD44v9 and Nrf2 pathways serve the role of oncoproteins in certain cancer types. CD44v9, CD44 variant isoform 9; Nrf2, nuclear factor erythroid 2-related factor 2; PPP, pentose phosphate pathway; ROS, reactive oxygen species; xCT, cystine/glutamate antiporter SLC7A11.
